Pathway figure: Proposed model for the effects of hypoxia-induced energy stress on them TOR pathway in HNSCC cells
Paper: Hypoxia-Induced Energy Stress Inhibits the mTOR Pathway by Activating an AMPK/REDD1 Signaling Axis in Head and Neck Squamous Cell Carcinoma. Abraham Schneider, et al. Neoplasia. 2008 Nov;10(11):1295-1302. PMC2570606, F6
Candidate Homo sapiens genes, from OCR of the figure and alias matching: TSC1, TSC2, RHEB, MTOR

Caption: Proposed model for the effects of hypoxia-induced energy stress on them TOR pathway in HNSCC cells. In response to ATP depletion associated with prolonged hypoxia, REDD1 plays a key role integrating yet to be elucidated signals that depend on the activation of the AMPK energy-sensing apparatus to promote mTOR substrate dephosphorylation in a TSC-dependent fashion. In addition, REDD1 acts as a critical negative regulator of mTOR activity in response to acute hypoxia independently on the cellular energy status.
